# LHFPL Tetraspan Protein (LTSP)
Organism: Homo sapiens
Source: TCDB, family

Members (3):
- LHFPL4, LHFPL5, LHFPL6